Caption: Main reactions involved in the utilization of nitrogen sources in the yeast S. cerevisiae. The nitrogenous compounds indicated in gray boxes are the 27 nitrogen sources utilizable by the yeast S. cerevisiae. Those tested in this study are indicated in bold. Thick gray arrows represent the catabolic pathways leading to either ammonium or glutamate, and narrower arrows point to carbonaceous products resulting from these catabolic pathways. Among these compounds, those which cannot be metabolized by the cell are circled. The enzymatic reactions involved in the central pathway of nitrogen metabolism and associating ammonium, glutamate, and glutamine are also indicated and correspond to the anabolic NADPH glutamate dehydrogenase Gdh1 (1), the catabolic NAD+ glutamate dehydrogenase Gdh2 (2), the glutamine synthetase Gln1 (3), and the glutamate synthase Glt1 (4). TCA cycle, tricarboxylic acid cycle; CoA, coenzyme A.
Paper: Effect of 21 Different Nitrogen Sources on Global Gene Expression in the Yeast Saccharomyces cerevisiae  . Patrice Godard, et al. Mol Cell Biol. 2007 Apr;27(8):3065-3086. PMC1899933, FIG. 1
Pathway figure: Main reactions involved in the utilization of nitrogen sources in the yeast S
